Exchange in Escherichia coli O83:H1 str. NRG 857C
Subsystem of iNRG857_1313, a genome-scale metabolic model of Escherichia coli O83:H1 str. NRG 857C. It holds 3 reactions and 3 genes.

1. Agmatine/putrescine antiporter (periplasm) (AGMPTRCtpp)
   Agmatine [periplasm] + Putrescine [cytosol] <=> Agmatine [cytosol] + Putrescine [periplasm]
   Genes: NRG857_02590
   MetaNetX MNXR95553

2. Glutathione peridoxase (GTHPi_copy2), EC 1.11.1.9
   2 Reduced glutathione + Hydrogen peroxide => Oxidized glutathione + 2 H2O  (cytosol)
   Genes: btuE [NRG857_08570]
   Rhea 16833, 16836; KEGG R00274; MetaNetX MNXR100446

3. O-acetyl-L-serine sulfhydrylase (SLCYSS), EC 2.5.1.47
   O-Acetyl-L-serine + Thiosulfate => Acetate + S-Sulfo-L-cysteine  (cytosol)
   Genes: cysM [NRG857_12135]
   Rhea 30891, 30893; KEGG R03132; MetaNetX MNXR95415